Relations of Homo sapiens NAA35 in Comparative Toxicogenomics Database, through Pathway Commons

NAA35 is affected by Arsenic [PMID 25304211]; Resveratrol [PMID 23557933]; aristolochic acid A [PMID 33212167]; benzo[a]pyrene [PMID 27901495]; cadmium dichloride [PMID 26472689]; cyclosporin A [PMID 20106945]; doxorubicin [PMID 29803840]; hydrogen peroxide [PMID 20044591]; ivermectin [PMID 32959892]; methyl methanesulfonate [PMID 23649840]; sodium arsenite [PMID 30528433].